EC 4.3.1.32: 7,8-didemethyl-8-hydroxy-5-deazariboflavin synthase (BRENDA)
BRENDA pathways: factor 420 biosynthesis
MetaCyc pathways: 3PG-factor 420 biosynthesis; factor 420 biosynthesis I (archaea); factor 420 biosynthesis II (mycobacteria)

Protein in Mycolicibacterium smegmatis: studied in [Graham 2003]; MSMEG_5126 (A0R2I4) [Guerra-Lopez 2007]
Natural substrates and products in Mycolicibacterium smegmatis: 5-amino-5-(4-hydroxybenzyl)-6-(D-ribitylimino)-5,6-dihydrouracil + S-adenosyl-L-methionine -> 7,8-didemethyl-8-hydroxy-5-deazariboflavin + NH3 + L-methionine + 5'-deoxyadenosine (the reaction is catalzed by the bifunctional FO synthase (EC 2.5.1.147/EC 4.3.1.32)) [Graham 2003, Guerra-Lopez 2007]
Metals and ions in Mycolicibacterium smegmatis: Fe2+ (after activation with Fe2+, HS-, S-adenosyl-L-methionine and dithionite, activity increases almost 10fold) [Graham 2003]
Activators (+) in Mycolicibacterium smegmatis: Dithionite (after activation with Fe2+, HS-, S-adenosyl-L-methionine and dithionite, activity increases almost 10fold) [Graham 2003]
Function in Mycolicibacterium smegmatis: metabolism (the enzyme is involved in the production of 7,8-didemethyl-8-hydroxy-5-deazariboflavin, the precursor of the redox cofactor coenzyme F420. In the actinomycetes, cofG and cofH are fused, encoding a single FbiC polypeptide, the bifunctional FO synthase (EC 2.5.1.147/EC 4.3.1.32)) [Graham 2003]; metabolism (the enzyme ins involved in the biosynthesis of coenzyme F420) [Guerra-Lopez 2007]
Expression in Mycolicibacterium smegmatis: cloning of the fused Mycobacterium smegmatis fbiC gene and heterologous expression of the bifunctional MsFbiC in Escherichia coli [Graham 2003]
Molecular weight in Mycolicibacterium smegmatis: 88000 Da (SDS-PAGE) [Graham 2003]
Thermal stability in Mycolicibacterium smegmatis: 70 °C (activity is not significantly reduced during incubations at 70°C) [Graham 2003]
Names used in Mycolicibacterium smegmatis: fbiC (gene name, bifunctional FO synthase (EC 2.5.1.147/EC 4.3.1.32). In the actinomycetes, cofG and cofH are fused, encoding a single FbiC polypeptide) [Graham 2003]; FO synthase [Guerra-Lopez 2007]; MSMEG_5126 (gene name, bifunctional FO synthase (EC 2.5.1.147/EC 4.3.1.32)) [Guerra-Lopez 2007]

Protein in Methanocaldococcus jannaschii: cofG (Q57888) [Graham 2003]
Substrates and products in Methanocaldococcus jannaschii: 5-amino-5-(4-hydroxybenzyl)-6-(D-ribitylimino)-5,6-dihydrouracil + S-adenosyl-L-methionine -> 7,8-didemethyl-8-hydroxy-5-deazariboflavin + NH3 + L-methionine + 5'-deoxyadenosine [Graham 2003]
Function in Methanocaldococcus jannaschii: metabolism (the enzyme produces the 7,8-didemethyl-8-hydroxy-5-deazariboflavin precursor of the redox cofactor coenzyme F420. The precursor of the redox cofactor coenzyme F420) [Graham 2003]
Expression in Methanocaldococcus jannaschii: heterologous expression in Escherichia coli and functional characterization in vitro. MjCofG is substantially soluble in cell-free extract [Graham 2003]
Molecular weight in Methanocaldococcus jannaschii: 42000 Da (SDS-PAGE) [Graham 2003]
Names used in Methanocaldococcus jannaschii: cofG [Graham 2003]; MjCofG [Graham 2003]

Protein in Mycobacterium tuberculosis variant bovis: fbiC (Q7U0G9) [Choi 2002]
Function in Mycobacterium tuberculosis variant bovis: malfunction (four independent mutants that can not make F420 or the biosynthesis intermediate FO contain transposons inserted in the Mycobacterium bovis gene fbiC) [Choi 2002]; metabolism (the enzyme is essential for F420 production) [Choi 2002]
Cloning in Mycobacterium tuberculosis variant bovis: His-tagged FbiC overexpressed in Escherichia coli [Choi 2002]
Names used in Mycobacterium tuberculosis variant bovis: fbiC (gene name, bifunctional FO synthase (EC 2.5.1.147/EC 4.3.1.32)) [Choi 2002]

Protein in Methanocaldococcus jannaschii DSM 2661: cofG (Q57888) [Graham 2003]
Substrates and products in Methanocaldococcus jannaschii DSM 2661: 5-amino-5-(4-hydroxybenzyl)-6-(D-ribitylimino)-5,6-dihydrouracil + S-adenosyl-L-methionine -> 7,8-didemethyl-8-hydroxy-5-deazariboflavin + NH3 + L-methionine + 5'-deoxyadenosine [Graham 2003]

Protein in Mycolicibacterium smegmatis mc2 155: MSMEG_5126 (A0R2I4) [Guerra-Lopez 2007]
Natural substrates and products in Mycolicibacterium smegmatis mc2 155: 5-amino-5-(4-hydroxybenzyl)-6-(D-ribitylimino)-5,6-dihydrouracil + S-adenosyl-L-methionine -> 7,8-didemethyl-8-hydroxy-5-deazariboflavin + NH3 + L-methionine + 5'-deoxyadenosine (the reaction is catalzed by the bifunctional FO synthase (EC 2.5.1.147/EC 4.3.1.32)) [Guerra-Lopez 2007]

References:
[Graham 2003] Graham, D.E.; Xu, H.; White, R.H. Identification of the 7,8-didemethyl-8-hydroxy-5-deazariboflavin synthase required for coenzyme F(420) biosynthesis (2003), Arch. Microbiol., 180, 455-464 .
[Choi 2002] Choi, K.P.; Kendrick, N.; Daniels, L. Demonstration that fbiC is required by Mycobacterium bovis BCG for coenzyme F(420) and FO biosynthesis (2002), J. Bacteriol., 184, 2420-2428 .
[Guerra-Lopez 2007] Guerra-Lopez, D.; Daniels, L.; Rawat, M. Mycobacterium smegmatis mc2 155 fbiC and MSMEG_2392 are involved in triphenylmethane dye decolorization and coenzyme F420 biosynthesis (2007), Microbiology, 153, 2724-2732 .